Cellular communication network factors
Organism: Homo sapiens
Source: HGNC, mainclass

Members (6):
CCN1, CCN2, CCN3, CCN4, CCN5, CCN6